Subunit: XPA
Organism: Homo sapiens

Complexes listed under this subunit:
- XPA x2 [PDB; PDB:6lae]
- ERCC1, XPA [PDB; PDB:2jnw]
- XPA-ERCC1-ERCC4 complex: ERCC1, XPA, ERCC4 [CORUM, Compleat, hu.MAP3; PMID 8621533, 8197175]